MNXR195524: D-octopine dehydrogenase

Reaction: Octopine + NADP(+) + H2O = pyruvate + NADPH + L-arginine
Not balanced or not checked.

The same reaction in each source database:
- BiGG OCTD (D-octopine dehydrogenase): L-Arginine + H+ + Nicotinamide adenine dinucleotide phosphate - reduced + Pyruvate = H2O H2O + Nicotinamide adenine dinucleotide phosphate + Octopine
